Possible Homo sapiens genes, matched automatically to the figure's text: WNT1, WNT5A, WNT6, WNT7A, WNT8A, WNT8B, WNT10B, WNT2B, WNT16, WNT2, WNT3, WNT7B, WNT11, WNT9A, WNT9B, WNT4, WNT10A, WNT5B, WNT3A, CTNNB1, HDAC2, HDAC3, HDAC9, HDAC4, HDAC6, SIRT2, SIRT4, HDAC8, HDAC11, HDAC1, HDAC5, SIRT5, SIRT3, SIRT1, SIRT7, SIRT6, HDAC7, HDAC10

Caption: Role of PP2A and TBLR1 in WNT/beta-catenin signaling pathway. a. beta-catenin is phosphorylated by the degradation complex (DC) with PP2A and HSP105 as its components, and it undergoes phosphorylation-dependent ubiquitination without the stimulus wnt and degraded by proteasome. b. The accumulation of beta-catenin induced by the stimulus wnt. c. The co-repressors TLE1 and HDAC1 repress the wnt target genes. d. TBL1-TBLR1 and beta-catenin recruit each to remove co-repressors TLE1 and HDAC1 and activate the transcription of wnt target genes. This figure is our own
Paper: Insight into unique somitogenesis of yak (Bos grunniens) with one additional thoracic vertebra. Yu Wang, et al. BMC Genomics. 2020;21:201. PMC7057515, Fig. 8
Pathway figure: Role of PP2A and TBLR1 in WNT/beta-catenin signaling pathway
